Organism: Homo sapiens
Assembly: Heterotetramer

Components:
1. calcium(2+) (CHEBI:29108), 4 copies
2. heme (CHEBI:30413), 4 copies
3. FAD(3-) (CHEBI:57692), 2 copies
4. DUOXA1 (Dual oxidase maturation factor 1, UniProt Q1HG43), 2 copies
5. DUOX1 (Dual oxidase 1, UniProt Q9NRD9), 2 copies

EC: 1.6.3.1
Rhea reactions: RHEA:11260
PDB structures: 7D3E, 7D3F
EMDB maps: EMD-30555, EMD-30556
Evidence: physical interaction evidence used in manual assertion (ECO:0000353); intact:EBI-49570829
References: PMID 25761904, PMID 32929281, PMID 33420071

Complex: DUOX1-DUOXA1 dual oxidase complex
Complex Portal accession: CPX-8183
Also called: DUOX1-DUOXA1 NADPH oxidase

Calcium-dependent NADPH oxidase which catalyzes cross-membrane electron transfer resulting in the production of hydrogen peroxide (H2O2). Electrons are transferred from NADPH to FAD, then to a heme molecule on the cytoplasmic side of the membrane to Phe-1097 of DUOX1, and finally to the heme group on the extracellular side of the membrane where they react with oxygen. Required for the H2O2-dependent activity of thyroperoxidase (P07202) which catalyzes the three steps of thyroid hormone biosynthesis. May also have an antimicrobial role at mucosal surfases such as salivary glands in the trachea and play a role in wound response at the airway epithelium.

Properties: The complex appears to be a heterotetramer formed by a dimer of dimers,but may dissociate into an active dimer following a conformation change potentially induced by the binding of NADPH and/or FAD. The cytosolic DH domains (IPR000219) of DUOX1 are dynamically flexible and may be made rigid through dimerization or binding of calcium which enables effective electron transport from FAD to heme.

Gene Ontology: NADPH oxidase complex (GO:0043020); hydrogen peroxide biosynthetic process (GO:0050665); regulation of thyroid hormone generation (GO:2000609); NAD(P)H oxidase H2O2-forming activity (GO:0016174)